MNXR202564: reaction in the MetaNetX namespace

Reaction: (9Z)-octadecenoate + H(+) + 2-(7Z,10Z,13Z,16Z,19Z-docosapentaenoyl)-sn-glycero-3-phospho-1D-myo-inositol = 1-(9Z-octadecenoyl)-2-(7Z,10Z,13Z,16Z,19Z-docosapentaenoyl)-sn-glycero-3-phospho-1D-myo-inositol + H2O
Mass and charge balanced.
Compounds:
- (9Z)-octadecenoate (MNXM1364393; chebi:30823), C18H33O2, charge -1, SMILES CCCCCCCC/C=C\CCCCCCCC(=O)[O-]
- H(+) (MNXM1; mnx:PROTON), H, charge 1, SMILES [H+]
- 2-(7Z,10Z,13Z,16Z,19Z-docosapentaenoyl)-sn-glycero-3-phospho-1D-myo-inositol (MNXM472738; chebi:195486), C31H50O12P, charge -1, SMILES CC/C=C\C/C=C\C/C=C\C/C=C\C/C=C\CCCCCC(=O)O[C@H](CO)COP(=O)([O-])O[C@@H]1[C@H](O)[C@H](O)[C@@H](O)[C@H](O)[C@H]1O
- 1-(9Z-octadecenoyl)-2-(7Z,10Z,13Z,16Z,19Z-docosapentaenoyl)-sn-glycero-3-phospho-1D-myo-inositol (MNXM333750; chebi:195484), C49H82O13P, charge -1, SMILES CC/C=C\C/C=C\C/C=C\C/C=C\C/C=C\CCCCCC(=O)O[C@H](COC(=O)CCCCCCC/C=C\CCCCCCCC)COP(=O)([O-])O[C@@H]1[C@H](O)[C@H](O)[C@@H](O)[C@H](O)[C@H]1O
- H2O (WATER; mnx:WATER), H2O, charge 0, SMILES [H]O[H]

The same reaction in each source database:
- Rhea 76971: 1-(9Z-octadecenoyl)-2-(7Z,10Z,13Z,16Z,19Z-docosapentaenoyl)-sn-glycero-3-phospho-1D-myo-inositol + H2O = 2-(7Z,10Z,13Z,16Z,19Z-docosapentaenoyl)-sn-glycero-3-phospho-1D-myo-inositol + (9Z)-octadecenoate + H(+)
